Reaction: (S)-3'-hydroxy-N-methylcoclaurine + Flavin + H2O = Reduced flavin + O2 + (S)-N-methylcoclaurine
Not balanced or not checked.

The same reaction in each source database:
- ModelSEED: O2 + (S)-N-Methylcoclaurine + Reduced flavin = H2O + H+ + (S)-3'-Hydroxy-N-methylcoclaurine + Flavin

Names: N-methylcoclaurine 3'-monooxygenase
EC numbers: 1.14.14.102 (N-methylcoclaurine 3'-monooxygenase)
Source identifiers: ModelSEED rxn46086
MetaNetX MNXR186680
